Curated chemical-gene interactions, Comparative Toxicogenomics Database
Organism: Danio rerio

The compound results in increased expression of mRNA:
- abca1a, abhd4, acp5b, acsl4b, ada, adam8a, adi1, ak4, alas1, aldh3b1, angptl4, ankrd22, anxa1a, anxa2a, ap1s3b, arf4b, arhgap29b, arl4ab, arrdc1a, arrdc3a, arrdc3b, atf4b, b2ml, bag3, bcl2l1, bgnb, bicc2, bin2b, bmi1a, brd2a, btg2, btg3, bzw1b, c4, c7b, c8a, camk2n2b, cart4, casp6b.1, casp8, casp9, cbr1l, cbx7a, ccpg1, cd63, cd9b, cdh1, cdh17, cebpb, cebpg, cers2a, ch25h, chac1, ciarta, cldn3d, cldn7a, cldn7b, cldna, cldnb, cldne, cldni, clic2, clic3, clu, cnksr1, cnn2, coro1a, cremb, crhbp, crlf1a, ctnna1, ctsba, ctsd, ctsla, ctss2.1, cxadr, cxcl12a, cxcr3.2, cyb5r2, cyba, cyp24a1, degs2, dhrs13l1, dnali1, dram1, dusp1, dusp4, dusp5, dusp6, edem1, efna1b, egr2a, ehd2b, eif4ebp3l, elf1, elovl7b, emx3, epc2, epcam, ethe1, f5, fah, fgb, fhl3b, fosab, foxb1a, gadd45aa, gadd45ba, gadd45bb, gadd45ga, galnt6, gclc, gcnt4a, ggps1, glula, glulb, gna14, gnat2, gnrh2, grifin, gsr, gsto2, h1-10, hagh, hamp, havcr1, hbegfb, hebp2, hgd, hhex, histh1l1, hnf1bb, hnrnpk, homeza, hoxd13a, hsd17b12a, hsd17b14, hspb11, htatip2, ier2a, ier5l, igf1rb, igf2b, igfbp1a, irf8, irf9, irg1l, ivns1abpb, jak1, jun (PMID 23458150)
- junba, junbb, kcnk5b, kctd12.2, keap1a, klf12a, klf6a, klhl21, krt18a.1, lgmn, limk2, lmo4a, lpcat2, lsr, mafba, maff, map2k1, mapk3, mapkapk2a, mbd2, mcl1a, mcl1b, mob2a, mpeg1.1, ms4a17a.5, msgn1, mvp, myca, nfkb2, nog2, npsn, nrarpa, nudt4a, nup98, nupr1b, odc1, optn, otx1, pck1, pde6ha, pdlim5b, pdlim7, pfkfb3, pfkfb4b, pgp, phlda3, pik3r3b, pim1, plekhf2, plxnd1, pmt, pon1, popdc3, pou5f3, ppa1a, ppdpfb, ppp1r13l, ppp1r15a, ppp1r3b, ppp1r3ca, prdm1a, PRDM8, psap, ptgis, ptgs1, ptgs2a, ptgs2b, pth1a, pyya, rab40b, rab42b, rasgef1bb, rasl11b, rassf1, rassf7b, rbp4l, rdh10b, rdh12l, renbp, rgl1, rrad, rx1, s100a1, s100a11, s100z, samsn1a, sar1b, sdcbp, selenow2b, six3a, six3b, slc12a3, slc16a3b, slc1a4, slc25a25a, slc27a1b, slc2a3a, slc7a3a, smad9, smox, smtnl2, sp8a, sp9, spag6, spi1b, spint1a, spp1, spry4, sst1.1, sst2, stc1l, stx11a, tac1, tagln2, tax1bp3, tbc1d17, tes, tha1, thy1, timp2a, timp2b, tjp3, tktb, tmprss2, tnfaip6, tnfrsf1a, tp53, tpmt.1, tpp1, trib3, tspan33a, tspo, txna, txnipa, txnipb, ube2h, ucp2, vangl2, vegfaa, wasb, zfand5a, zfp36l1b, zic2b, znf703, zp3a.2 (PMID 23458150)
- abcc2, agt, atf3, c3a.3, c6.2, c7b, cebp1, cfb, cfd, cp, cry5, fgg, fn1b, fosl2, gstp1.2, higd1a, homeza, hsp90b1, hyou1, irf1b, lgals1l1, mmp13a.1, mmp9, mpx, pgd, prdx1, sgk1, slc16a9a, socs3a, socs3b, sqor, sqstm1, taldo1, tmem176l.1, zfand2a (PMID 17961207)
- fosab, gclm, mafk, noxo1a (PMID 34954246)
- apoeb, elf3 (PMID 20181659)

The compound results in decreased expression of mRNA:
- aarsd1, abcg2c, abraxas1, acaa2, acad8, acadl, acadm, acbd4, acot13, actr6, alad, aldh9a1b, alkbh2, alkbh7, anapc4, anapc5, ankra2, ap4m1, arl14ep, arl6ip4, atpsckmt, babam1, bag1, bbs2, bdh2, borcs5, bpnt1, brms1, c1qtnf5, cat, cbr4, zng1a, ccdc12, ccdc124, ccnq, cdkn2aip, cetn3, chchd6a, chchd6b, chid1, chm, chmp7, cibar1, ciz1b, cln6a, cops5, coq3, cox15, cpsf2, cpt2, cryz, ctnnbl1, cwc27, cyp20a1, cyt1l, dbr1, ddx1, ddx59, decr1, decr2, dguok, dhrs7b, dnajc21, dnpep, dpp3, dtd2, dus4l, dynll2b, dynlt2b, ech1, eef2kmt, efcab7, ehhadh, ehmt1a, eif2d, eif4eb, eipr1, elp6, emc2, emc4, emc9, eny2, ercc4, esd, extl2, fads2, fbxl15, fkbp2, fra10ac1, gfm2, glod4, glra4a, glt8d1, gmppaa, gmpr2, gpalpp1, gpatch11, grhpra, gtf2f1, gtf2h4, gtf2h5, gtf3c6, hacd3, hacl1, hadhab, hdac10, hdhd2, hdhd3, hibch, HIP1R, hmg20b, hnrnpa0a, hnrnpdl, hsbp1b, hsd17b4, hsd17b8, clns1a, ift172, ift52, ift80, ift88, ik, impa1, ints12, ints14, ints9, iqcb1, kif5bb, kptn, krt1-19e, krt4, krt5, l2hgdh, l3mbtl2, lactb2, larp7, ldhd, mccc1, mecr, med18, mest, mettl3, mettl5, mgat2, mif, mmab, mre11a, mrpl16, mrpl24, mrps14 (PMID 23458150)
- mrps33, mrrf, msrb1b, mycbp, naa35, naalad2, nae1, naxe, ndor1, nedd8, nek4, nelfe, nif3l1, nipsnap3a, nit2, nme7, nr2c2ap, nsmce4a, nubpl, nudc, nudcd2, nudt17, olah, opn1mw1, osgep, osgepl1, otub1b, park7, pcmtl, pemt, pex19, pex3, pfdn1, pgam1b, pigf, pin4, pnpo, polr2g, pop7, porcnl, ppcs, ppil4, pqbp1, prpf31, psip1a, psme3ip1, psmf1, ptgr2, rab28, rabepk, rabif, rad17, ralaa, rbbp5, rcc1l, rcn3, rgs17, ric8b, rnf13, rnls, rtcb, rtn4ip1, sae1, samd13, sat2b, scrn3, sec22a, sec22bb, selenok, selenom, selenot1b, selenou1a, senp5, sephs1, serhl, setd6, sirt4, slc27a1a, slc30a9, slc39a7, smim14, snrnp25, snx16, srd5a3, stn1, sub1b, sumf2, taf10, taf11, tdp2b, telo2, tiprl, tmem147, tmem170a, tmem243b, tnn, tprkb, trip4, tuba8l3, tubb5, txndc5, txnl4a, uba5, ubxn1, uchl3, ugt5a2, usb1, usf1l, vipas39, vps53, wdr24, wdr48b, wdr54, wwox, xrcc6, ypel5, zcchc17, zer1, zfyve19, znf277, noazfp (PMID 23458150)
- alkbh3, amy2a, cyb5r3, dio1, drosha, fbxw8, gatd1, gpx1a, gpx4a, hddc2, lin52, lztfl1, map9, mettl6, nelfb, nelfcd, ppp2r3c, ppwd1, psmd9, pvalb8, rbm42, saal1, selenop, sirt2, slc61a1, stard3nl (PMID 17961207)
- cbx7a (PMID 34954246)

The compound affects the expression of mRNA:
- cbx7a, elf3, slc16a9a (PMID 23458150)

Effects on cell and tissue processes:
- the compound results in increased apoptotic process, in Embryo, Nonmammalian, Lateral Line System, Cells (PMID 31310794)
- the compound results in decreased embryo development, in Embryo, Nonmammalian (PMID 31310794)
- TXN protein inhibits the reaction [the compound results in decreased embryo development], in Embryo, Nonmammalian (PMID 31310794)
- [diphenyleneiodonium co-treated with 3-benzyl-7-(2-benzoxazolyl)thio-1,2,3-triazolo(4,5-d)pyrimidine] inhibits the reaction [the compound results in decreased hair cell differentiation], in Embryo, Nonmammalian (PMID 34954246)
- the compound results in decreased hair cell differentiation, in Embryo, Nonmammalian (PMID 34954246)
- SPI1B protein affects the reaction [the compound results in decreased hair cell differentiation], in Embryo, Nonmammalian (PMID 34954246)

Compound: methylmercuric chloride (MeSH C004925)
